SynGO synapse annotation of Ephb2
GO-CAM causal activity model. Organism: Mus musculus.
Rationale: Areas of interest: latero-ventral hippocampus (CA1 radiatum and CA3 lucidum-radiatum), the deep layers (V-VI) of the primary motor cortex. Electron Micrographs of sectioned mouse brains were analyzed and quantified for immunoperoxidase labeling and silver-intensified immunogold particles detecting EphB2 using a anti-EphB2 antibody that recognizes mouse and human EphB2, but not EphB1, EphB3, or EphB4. In the ventrobasal thalamus, EphB2-associated particles (SIGPs) were more frequently found in axon terminals and also in small dendritic shafts. EphB2-associated particles (SIGPs) were concentrated on the plasma membrane of axon terminals in CA1. EphB2 is associated with plasma membrane of axon terminals in CA1. Fig 3. On Western Blots, EphB2 is detected in presynaptic active zone fractions from purified synaptosomes that are positive for SNAP25 and synaptophysin (and negative for PSD95 and GluR2/3) Fig 4. EphB2 rarely can be found in axon terminals in area CA3 of hippocampus, using immunoperoxidase staining in EM. Fig 5 and quantification in Fig 6. EphB2 is detected in predominantly in axon terminals thalamus and in both axon terminals and spines in hippocampus and cortex, using pre-embedding immunogold labeling in EM. Fig 7 and quantification in Fig 8. At the organelle level using pre-embedding immunogold labeling in EM, EphB2 is detected: at vesicles, plasma membrane, and other (core of the profiles but not clearly attributable to specific organelles) of axon terminals in thalamus; and at vesicles and plasma membrane and other in CA1, CA3, and motor cortex. 2017/6/2017 Pim - "integral component .." inferred from transmembrane topology of EphB2.. Experimental description: The electron microscopic analysis was carried out on brain tissue from one EphA4 KO (EphA4-/-), one wild-type littermate (EphA4+/+) (Dottori et al. 1998) and 4 C57BL/6 adult male mice.
Gene products: Ephb2

Annotated activities:
1. activity of Ephb2 [cell fractionation, electron microscopy, immunodetection assay, qualitative western immunoblotting: PMID 18410519]
   occurs in: presynaptic membrane (part of glutamatergic synapse (part of dorsal plus ventral thalamus)) [PMID 18410519]

2. activity of Ephb2 [cell fractionation, electron microscopy, immunodetection assay, qualitative western immunoblotting: PMID 18410519]
   occurs in: presynaptic membrane (part of glutamatergic synapse (part of hippocampal formation)) [PMID 18410519]